# PtsR - Bifidobacteriaceae

Organism: Bifidobacteriaceae
Source: RegPrecise 3
Regulator type: Transcription factor
Genomes: Bifidobacterium adolescentis ATCC 15703 (1 genes); Bifidobacterium longum subsp. infantis ATCC 15697 (3 genes); Bifidobacterium bifidum NCIMB 41171 (3 genes); Bifidobacterium dentium Bd1 (3 genes); Bifidobacterium breve DSM 20213 (3 genes); Bifidobacterium angulatum DSM 20098 (2 genes); Bifidobacterium gallicum DSM 20093 (2 genes)
Most common sites: TCCAGAAAACGATTACCGTT, AACGGTAATCGTTTTCTGGA, CACAGAAAACGTTTACCGGT, TCTGGAAAACGTTTACTTCT, AGAAGTAAACGTTTTCCAGA, CGCAGAAAACGTTTTCCTTT

Regulated gene orthologs, most conserved first:
- ptsI (PTS system, enzyme I): 7 of 7 genomes (BAD_0166, Blon_0178, BbifN4_010100006908, BDP_0254, BIFBRE_01978, BIFANG_00108, BIFGAL_00157)
- hpr (Phosphotransferase system, phosphocarrier HPr protein): 6 of 7 genomes (Blon_0177, BbifN4_010100006903, BDP_0253, BIFBRE_01976, BIFANG_00109, BIFGAL_00155)
- ptsR (Transcriptional regulator of general components of PTS, LacI family): 4 of 7 genomes (Blon_0176, BbifN4_010100006898, BDP_0252, BIFBRE_01975)

Biological process: Carbohydrate metabolism
Regulator family: LacI
